Activation of the Wnt/Fz ligand-receptor leads to the production of the second messengers IP3 and DAG from membrane-bound PIP2 via the action of membrane-bound enzyme PLC
Regulation of Osteogenic Markers at Late Stage of Osteoblast Differentiation in Silicon and Zinc Doped Porous TCP. Gary A. Fielding, et al. J Funct Biomater. 2019 Dec;10(4):48. PMC6963500, F9

Activation of the Wnt/Fz ligand-receptor leads to the production of the second messengers IP3 and DAG from membrane-bound PIP2 via the action of membrane-bound enzyme PLC. IP3 causes a release of Ca2+ from the ER and extracellular Ca2+ influx through transmembrane Ca2+ channels; CaN and CamKII are activated which in turn activate NFAT and NFkB. DAG is also activated by increased intracellular Ca2+, which activates PKC. PKC activates NFkB and CREB. NFAT, NFkB, and CREB translocate to the nucleus and transcribe downstream regulatory genes such as Runx2. Elevated Runx2 activity increases OPG production while simultaneously decreasing RANKL production. BMP2, upregulated by extracellular Ca2+, can affect this pathway by binding to BMP2 receptors which activate PI3k. PI3k activates the gamma subunit of PLC increasing its conversion of IP3 and DAG [,].

Candidate Homo sapiens genes, from OCR of the figure and alias matching: CASR, RUNX2, BMP2
